# 3beta-hydroxysteroid-4beta-carboxylate:NADP+ 3-oxidoreductase (decarboxylating)
KEGG reaction R12362

## Equation
3beta-Hydroxy-4alpha-methylsteroid-4beta-carboxylate + NADP+ <=> 4alpha-Methyl-3-oxosteroid + NADPH + CO2 + H+

## Compounds
  NADPH (C00005, C21H30N7O17P3)
  NADP+ (C00006, C21H29N7O17P3)
  CO2 (C00011, CO2)
  H+ (C00080, H)
  3beta-Hydroxy-4alpha-methylsteroid-4beta-carboxylate (C22106)
  4alpha-Methyl-3-oxosteroid (C22107)

## Substrate-product pairs
  3beta-Hydroxy-4alpha-methylsteroid-4beta-carboxylate / 4alpha-Methyl-3-oxosteroid (RC01163)

## Enzymes
  3beta-hydroxysteroid-4beta-carboxylate 3-dehydrogenase (decarboxylating) (EC 1.1.1.417)

## Comment
  NAD+ (see R12361)

## Cross-references
  RHEA: 60091
